MTERF3: pathway-derived functional interactions
Reactome functional interaction network. Organism: Homo sapiens.

MTERF3 is acted on by [expression control] EP300.
MTERF3 is functionally linked, without direction, to [same complex, shared input] ATG12, ATG5, ATG9A, MAP1LC3A, MAP1LC3B, OPTN, SQSTM1, TBK1.